Organism: Arabidopsis thaliana (Mouse-ear cress)

Sub-pathway: 3alpha(S)-strictosidine from secologanin and tryptamine
Step 1 of 1: Protein STRICTOSIDINE SYNTHASE-LIKE 11, gene SSL11 (At1g74000), UniProt P92976, EC 3.5.99.13
  3alpha(S)-strictosidine + H2O = secologanin + tryptamine [RHEA:15013]
  Location: Vacuole
Step 1 of 1: Protein STRICTOSIDINE SYNTHASE-LIKE 12, gene SSL12 (At1g74020), UniProt P94111, EC 3.5.99.13
  3alpha(S)-strictosidine + H2O = secologanin + tryptamine [RHEA:15013]
  Location: Vacuole
  Function: Catalyzes the stereospecific condensation of tryptamine with secologanin to form strictosidine, the key intermediate of indole alkaloid biosynthesis.

Pathway: 3alpha(S)-strictosidine biosynthesis (alkaloid biosynthesis) in Arabidopsis thaliana (Mouse-ear cress).
